MAPK8 (mitogen-activated protein kinase 8)
Homo sapiens, iPTMnet

Substrates (phosphorylation sites) (75):
- AIMP1 (aminoacyl tRNA synthetase complex interacting multifunctional protein 1): T164 (neXtProt); S140 (SIGNOR); PMID 20510162
- APLP2 (amyloid beta precursor like protein 2): T736 (neXtProt); T736 (SIGNOR); PMID 14970211
- APP (amyloid beta precursor protein): T743 (neXtProt); T743 (SIGNOR); PMID 14970211, 12917434, 24610780
- ATF2 (activating transcription factor 2): T69 (SIGNOR); T71 (SIGNOR); PMID 7737130, 7824938
- ATN1 (atrophin 1): S739 (SIGNOR); S739 (UniProt); PMID 12812981
- BAD (BCL2 associated agonist of cell death): S75 (neXtProt); S91 (neXtProt); PMID 11983683, 16166315
- BCL2 (BCL2 apoptosis regulator): S70 (HPRD); S87 (HPRD); T69 (HPRD); S70 (SIGNOR); S87 (SIGNOR); T69 (SIGNOR); S70 (UniProt); S87 (UniProt); T69 (UniProt); PMID 10567572, 12039864, 15225643, 18570871
- BCL2L1 (BCL2 like 1): S62 (SIGNOR); PMID 12633850
- BCL2L11 (BCL2 like 11): S58 (HPRD); T56 (HPRD); S104 (HPRD); S118 (HPRD); S59 (HPRD); S69 (HPRD); S77 (HPRD); T116 (HPRD); S104 (neXtProt); S118 (neXtProt); S69 (neXtProt); T116 (neXtProt); S69 (SIGNOR); T116 (SIGNOR); PMID 12591950, 12818176, 18691976, 18174237
- BID (BH3 interacting domain death agonist): T59 (neXtProt); PMID 25077544
- BMF (Bcl2 modifying factor): S74 (HPRD); S77 (HPRD); PMID 12591950
- CDC25B (cell division cycle 25B): S115 (neXtProt); S117 (neXtProt); PMID 19638579
- CDC25C (cell division cycle 25C): S168 (neXtProt); S168 (SIGNOR); PMID 20220133
- CDKN1A (cyclin dependent kinase inhibitor 1A): S130 (HPRD); T57 (HPRD); S130 (neXtProt); T57 (neXtProt); S98 (RLIMS-P); S130 (SIGNOR); PMID 12058028, 16964243, 18669648, 19664994, 17325029
- CDT1 (chromatin licensing and DNA replication factor 1): T29 (neXtProt); S318 (UniProt); S93 (UniProt); T29 (UniProt); PMID 21856198, 19690332
- CTBP1 (C-terminal binding protein 1): S422 (neXtProt); S422 (SIGNOR); PMID 16984892
- CTNNB1 (catenin beta 1): S37 (neXtProt); T41 (neXtProt); PMID 19667122
- DLG4 (discs large MAGUK scaffold protein 4): S295 (neXtProt); PMID 17988632
- EEF2K (eukaryotic elongation factor 2 kinase): S396 (HPRD); PMID 12171600
- EIF4ENIF1 (eukaryotic translation initiation factor 4E nuclear import factor 1): S301 (SIGNOR); S374 (SIGNOR); S513 (SIGNOR); S587 (SIGNOR); S693 (SIGNOR); S752 (SIGNOR); PMID 22966201
- ELK1 (ETS transcription factor ELK1): S383 (SIGNOR); S389 (SIGNOR); S383 (UniProt); PMID 8846788, 7651411, 10637505
- ELK3 (ETS transcription factor ELK3): S357 (HPRD); S357 (neXtProt); S363 (neXtProt); S396 (neXtProt); S401 (neXtProt); PMID 11042694
- EWSR1 (EWS RNA binding protein 1): T79 (neXtProt); PMID 19076070
- FOXO4 (forkhead box O4): S230 (neXtProt); T227 (neXtProt); T451 (neXtProt); T455 (neXtProt); T451 (SIGNOR); T455 (SIGNOR); PMID 20959475, 15538382
- H2AX (H2A.X variant histone): S140 (neXtProt); S140 (SIGNOR); PMID 16818236, 19234442
- H3C1 (H3 clustered histone 1): S29 (neXtProt); PMID 11278789
- HNRNPK (heterogeneous nuclear ribonucleoprotein K): S216 (SIGNOR); S353 (SIGNOR); PMID 11259409
- HSF1 (heat shock transcription factor 1): S363 (HPRD); S363 (neXtProt); S363 (SIGNOR); S363 (UniProt); PMID 10747973, 18669648, 18767875, 19651622, 20068231, 20166139
- IRF3 (interferon regulatory factor 3): S173 (neXtProt); S173 (SIGNOR); PMID 19153595
- IRS1 (insulin receptor substrate 1): S312 (HPRD); S312 (neXtProt); S307 (SIGNOR); S312 (SIGNOR); S315 (SIGNOR); S616 (SIGNOR); S636 (SIGNOR); S312 (UniProt); PMID 10722755, 11606564, 12351658, 12510059, 14579029, 18728222, 18498745
- IRS2 (insulin receptor substrate 2): S491 (neXtProt); T350 (neXtProt); PMID 18029441, 17050683
- ITCH (itchy E3 ubiquitin protein ligase): S240 (neXtProt); S273 (neXtProt); T263 (neXtProt); S240 (SIGNOR); S273 (SIGNOR); T263 (SIGNOR); PMID 16446428
- JDP2 (Jun dimerization protein 2): T148 (HPRD); T148 (neXtProt); T148 (UniProt); PMID 11602244, 12225289, 18307971
- JUN (Jun proto-oncogene, AP-1 transcription factor subunit): S63 (HPRD); S73 (HPRD); S63 (neXtProt); S73 (neXtProt); S63 (UniProt); S73 (UniProt); PMID 18212344, 18452278, 18669648, 18707149, 19413330, 19664995, 20058876, 20068231, 8137421, 8224842, 8654373, 12740383 and 3 more
- JUNB (JunB proto-oncogene, AP-1 transcription factor subunit): T102 (HPRD); T104 (HPRD); T102 (neXtProt); T104 (neXtProt); PMID 18669648, 20068231, 8917518, 9889198
- JUND (JunD proto-oncogene, AP-1 transcription factor subunit): S100 (neXtProt); S90 (neXtProt); T117 (neXtProt); S100 (SIGNOR); S100 (UniProt); PMID 12052834, 22327296
- KRT8 (keratin 8): S74 (HPRD); S74 (SIGNOR); PMID 11781324, 11788583, 18691976, 19007248, 9211903
- LAT (linker for activation of T cells): T184 (neXtProt); T184 (SIGNOR); PMID 15192708
- MAFB (MAF bZIP transcription factor B): T62 (neXtProt); PMID 19932079
- MAPK8IP1 (mitogen-activated protein kinase 8 interacting protein 1): S15 (HPRD); S197 (HPRD); S29 (HPRD); S341 (HPRD); S421 (HPRD); T103 (HPRD); T205 (HPRD); T284 (HPRD); T103 (neXtProt); T205 (neXtProt); T103 (UniProt); T205 (UniProt); PMID 12756254
- MAPK8IP3 (mitogen-activated protein kinase 8 interacting protein 3): T265 (HPRD); T275 (HPRD); T286 (HPRD); T265 (neXtProt); T275 (neXtProt); T286 (neXtProt); T265 (SIGNOR); T275 (SIGNOR); T286 (SIGNOR); PMID 10629060, 10523642, 15767678
- MAPT (microtubule associated protein tau): S516 (neXtProt); S519 (neXtProt); S713 (neXtProt); S721 (neXtProt); S739 (neXtProt); T498 (neXtProt); T522 (neXtProt); T529 (neXtProt); T534 (neXtProt); PMID 15228592
- MCL1 (MCL1 apoptosis regulator, BCL2 family member): S64 (neXtProt); T163 (SIGNOR); PMID 17463001, 12223490, 18676833
- MYC (MYC proto-oncogene, bHLH transcription factor): S77 (HPRD); S86 (HPRD); PMID 10551811, 1748630, 18669648, 19651622, 20068231, 18767875
- NCOA3 (nuclear receptor coactivator 3): S505 (neXtProt); S543 (neXtProt); S860 (neXtProt); S867 (neXtProt); T24 (neXtProt); PMID 15383283
- NFATC4 (nuclear factor of activated T cells 4): S213 (neXtProt); S217 (neXtProt); S213 (UniProt); S217 (UniProt); PMID 17875713
- NLRP3 (NLR family pyrin domain containing 3): S198 (UniProt); PMID 35114687
- NR3C1 (nuclear receptor subfamily 3 group C member 1): S226 (HPRD); S226 (neXtProt); S226 (SIGNOR); PMID 12351702, 18669648, 9199329, 18337589
- NR4A1 (nuclear receptor subfamily 4 group A member 1): S95 (neXtProt); S95 (SIGNOR); PMID 17023523
- PKMYT1 (protein kinase, membrane associated tyrosine/threonine 1): S83 (neXtProt); PMID 19204086
- PPARG (peroxisome proliferator activated receptor gamma): S112 (HPRD); S112 (neXtProt); S112 (SIGNOR); PMID 9030579
- PPM1J (protein phosphatase, Mg2+/Mn2+ dependent 1J): S93 (neXtProt); T201 (neXtProt); T204 (neXtProt); S93 (SIGNOR); PMID 18553930
- PXN (paxillin): S178 (HPRD); S178 (neXtProt); PMID 12853963, 20068231
- RARA (retinoic acid receptor alpha): S445 (neXtProt); S461 (neXtProt); T181 (neXtProt); PMID 15657432
- RCSD1 (RCSD domain containing 1): S216 (UniProt); S68 (UniProt); S83 (UniProt); PMID 15850461
- RPS6KB1 (ribosomal protein S6 kinase B1): S434 (neXtProt); PMID 11279232
- RPTOR (regulatory associated protein of MTOR complex 1): S696 (UniProt); S863 (UniProt); T706 (UniProt); PMID 19864431, 16964243
- RXRA (retinoid X receptor alpha): S260 (neXtProt); S56 (neXtProt); S70 (neXtProt); T82 (neXtProt); S260 (SIGNOR); PMID 10383391, 16551633
- SFN (stratifin): S186 (neXtProt); S186 (SIGNOR); PMID 15071501
- SHC1 (SHC adaptor protein 1): S36 (neXtProt); PMID 11602589
- SIRT1 (sirtuin 1): S27 (neXtProt); S47 (neXtProt); T530 (neXtProt); S27 (SIGNOR); S47 (SIGNOR); T530 (SIGNOR); S27 (UniProt); S47 (UniProt); T530 (UniProt); PMID 20027304, 18838864, 16964243, 19107194
- SIRT6 (sirtuin 6): S10 (UniProt); PMID 23186163
- SP1 (Sp1 transcription factor): T278 (neXtProt); T739 (neXtProt); T278 (SIGNOR); T739 (SIGNOR); T278 (UniProt); T739 (UniProt); PMID 18199680, 19245816, 11904305
- STAT1 (signal transducer and activator of transcription 1): S727 (neXtProt); PMID 14963018
- STAT3 (signal transducer and activator of transcription 3): S727 (HPRD); S726 (HPRD); S727 (neXtProt); S727 (SIGNOR); PMID 10446219, 10521505, 11350938, 12576423, 12763138, 14551213, 18491316, 18669648, 18691976, 19413330, 20058876, 20068231 and 3 more
- STAT6 (signal transducer and activator of transcription 6): S707 (neXtProt); S707 (SIGNOR); PMID 21123173
- STK4 (serine/threonine kinase 4): S82 (neXtProt); S82 (SIGNOR); PMID 20028971
- STMN1 (stathmin 1): S25 (neXtProt); S38 (neXtProt); S38 (SIGNOR); PMID 20630875
- STMN2 (stathmin 2): S62 (neXtProt); S73 (neXtProt); PMID 16618812
- TP53 (tumor protein p53): T81 (HPRD); S37 (neXtProt); S20 (SIGNOR); T81 (SIGNOR); PMID 11283254, 9393873, 11896587, 12531896
- TWIST1 (twist family bHLH transcription factor 1): S68 (neXtProt); S68 (SIGNOR); PMID 21502402
- WDR62 (WD repeat domain 62): T1053 (SIGNOR); PMID 30566428
- YAP1 (Yes1 associated transcriptional regulator): S138 (UniProt); S367 (UniProt); T119 (UniProt); T154 (UniProt); T412 (UniProt); PMID 18669648, 20068231, 21364637
- YWHAB (tyrosine 3-monooxygenase/tryptophan 5-monooxygenase activation protein beta): S186 (neXtProt); S186 (SIGNOR); PMID 15696159
- YWHAZ (tyrosine 3-monooxygenase/tryptophan 5-monooxygenase activation protein zeta): S184 (HPRD); S184 (neXtProt); S184 (SIGNOR); S184 (UniProt); PMID 15696159, 15071501
